pyrimidine ribonucleosides degradation
Source: HumanCyc, through Pathway Commons. Organism: Homo sapiens.
Genes (3): CDA, UPP1, UPP2
Small molecules (6): alpha-D-ribose 1-phosphate(2-); ammonium; cytidine; hydrogenphosphate; uracil; uridine
These relations were computed from reaction records, so a cited paper may support only one of the underlying steps.

Relations between its molecules:
- CDA catalyses a step that precedes the step catalysed by UPP1 [PMID 7488099, 7923172, 9850074, 12849978, 15689149, 19291308]; UPP2 [PMID 6087295, 7488099, 7923172, 8001985, 8422236, 9305963 and 7 more].
- uridine is consumed under control of UPP1 [PMID 7488099, 9850074, 12849978, 19291308]; UPP2 [PMID 7488099, 11278417, 12084455, 12849978, 19291308].
- cytidine is consumed under control of CDA [PMID 7923172, 8001985, 8422236, 14744791, 15087440, 15689149].
- hydrogenphosphate is consumed under control of UPP1 [PMID 7488099, 9850074, 12849978, 19291308]; UPP2 [PMID 7488099, 12849978, 19291308].
- uridine is used to produce alpha-D-ribose 1-phosphate(2-), uracil [PMID 7488099, 11278417, 12084455, 12849978, 19291308].
- cytidine is used to produce ammonium, uridine [PMID 7923172, 8001985, 8422236, 14744791, 15087440, 15689149].
- Each of uracil, alpha-D-ribose 1-phosphate(2-) is used to produce uridine [PMID 7488099, 11278417, 12084455, 12849978, 19291308].
- CDA controls production of ammonium, uridine [PMID 7923172, 8001985, 8422236, 14744791, 15087440, 15689149].
- UPP1 controls production of alpha-D-ribose 1-phosphate(2-), uracil [PMID 7488099, 9850074, 12849978, 19291308].
- UPP2 controls production of uracil [PMID 6087295, 7488099, 9305963, 11278417, 12084455, 12849978 and 1 more]; alpha-D-ribose 1-phosphate(2-) [PMID 7488099, 11278417, 12084455, 12849978, 19291308].
- uridine reacts with hydrogenphosphate [PMID 7488099, 11278417, 12084455, 12849978, 19291308].
- uracil reacts with alpha-D-ribose 1-phosphate(2-) [PMID 7488099, 11278417, 12084455, 12849978, 19291308].